Accumulation, Biological membranes
Key event 46, AOP-Wiki

Level of organisation: Cellular
Cell type: eukaryotic cell
Component: object membrane (GO:0016020), action increased

Part of:
- Narcosis leading to respiratory failure (AOP 35, as molecular initiating event)